# bdcR

Organism: Escherichia coli K-12 MG1655
Source: RegulonDB 14.5
Location: 4474124-4474717, forward strand
Promoter sequences: the transcription start is the capital letter

Genes in order:
1. bdcR (b4251): putative transcriptional regulator BdcR

Transcription units:
- bdcR; repressed by GlaR. Weak evidence.
